Deferoxamine
Canis lupus familiaris, Comparative Toxicogenomics Database, MeSH D003676

Interactions in context:
- Deferoxamine inhibits the reaction [AGT protein modified form results in increased susceptibility to Serotonin] (PMID 8021468)
